ND5, NADH dehydrogenase, subunit 5 (complex I) (Homo sapiens)

Lipid-related gene in the LIPID MAPS Proteome Database (LMP002068). Gene ID 4540. UniProt U5ZC31.

Synonyms: MTND5
Map Location: -
EC Number: 1.6.5.3 ;
Catalytic Activity: NADH + ubiquinone + 5 H(+)(In) = NAD(+) + ubiquinol + 4 H(+)(Out). {ECO:0000256 RuleBase:RU003404, ECO:0000256 SAAS:SAAS00061104}.
Function: Core subunit of the mitochondrial membrane respiratory chain NADH dehydrogenase (Complex I) that is believed to belong to the minimal assembly required for catalysis. Complex I functions in the transfer of electrons from NADH to the respiratory chain. The immediate electron acceptor for the enzyme is believed to be ubiquinone
Similarity: Belongs to the complex I subunit 5 family
Subcellular Location: Mitochondrion inner membrane ; Multi-pass membrane protein {ECO:0000256 RuleBase:RU003404, ECO:0000256 SAAS:SAAS00061113}.
KEGG pathways: Parkinson's disease
GO function: NADH dehydrogenase (ubiquinone) activity (IEA)
GO process: ATP synthesis coupled electron transport (IEA)
GO component: integral component of membrane (IEA); mitochondrial inner membrane (IEA); respiratory chain (IEA)
Domains: NADH dehydrogenase subunit 5, C-terminal; NADH-plastoquinone oxidoreductase, chain 5; NADH:quinone oxidoreductase/Mrp antiporter, membrane subunit; NADH:ubiquinone oxidoreductase, chain 5/L, N-terminal